Ligand: dobutamine
Type: synthetic organic, approved drug

Targets:
β1-adrenoceptor [ADRB1] (agonist, partial agonist; pEC50 6.8-7.1; human; PMID 20590599, 15716385)
β1-adrenoceptor [ADRB1] (agonist, partial agonist; pKi 5.2-5.5; human; PMID 20590599)
β2-adrenoceptor [ADRB2] (agonist, partial agonist; pKi 5.8-5.9; human; PMID 10531390, 20590599)
β2-adrenoceptor [ADRB2] (agonist, partial agonist; pEC50 6.3; human; PMID 20590599, 35732075)
β3-adrenoceptor [ADRB3] (agonist, partial agonist; pKi 5.1; human; PMID 21152092, 20590599)
β3-adrenoceptor [ADRB3] (agonist, partial agonist; pEC50 6.3-6.4; human; PMID 20590599, 16129733)